MNXR192146: (6S)-6-Hydroxyhyoscyamine,2-oxoglutarate oxidoreductase (epoxide-forming)

Reaction: (6S)-hydroxyhyoscyamine (MNXM1106051) + 2-oxoglutarate (MNXM1368744) + O2 (MNXM735438) = CO2 (MNXM13) + H(+) (MNXM1) + succinate (MNXM25) + scopolamine (MNXM4105) + H2O (WATER)
Mass and charge balanced.
Compounds:
- (6S)-hydroxyhyoscyamine (MNXM1106051; metacycM:CPD-2202), C17H24NO4, charge 1, SMILES C[NH+]1[C@H]2C[C@H](OC(=O)[C@H](CO)C3=CC=CC=C3)C[C@@H]1[C@@H](O)C2
- 2-oxoglutarate (MNXM1368744; chebi:16810), C5H4O5, charge -2, SMILES O=C([O-])CCC(=O)C(=O)[O-]
- O2 (MNXM735438; chebi:15379), O2, charge 0, SMILES O=O
- CO2 (MNXM13; chebi:16526), CO2, charge 0, SMILES O=C=O
- H(+) (MNXM1; mnx:PROTON), H, charge 1, SMILES [H+]
- succinate (MNXM25; chebi:30031), C4H4O4, charge -2, SMILES O=C([O-])CCC(=O)[O-]
- scopolamine (MNXM4105; chebi:16794), C17H21NO4, charge 0, SMILES CN1[C@@H]2C[C@@H](OC(=O)[C@H](CO)C3=CC=CC=C3)C[C@H]1[C@@H]1O[C@@H]12
- H2O (WATER; mnx:WATER), H2O, charge 0, SMILES [H]O[H]
EC numbers: 1.14.11.11 (hyoscyamine (6S)-dioxygenase); 1.14.11.14 (Transferred entry: 1.14.20.13); 1.14.20.13 (6beta-hydroxyhyoscyamine epoxidase)

The same reaction in each source database:
- MetaCyc 6-BETA-HYDROXYHYOSCYAMINE-EPOXIDASE-RXN: (6S)-hydroxyhyoscyamine + 2-oxoglutarate + dioxygen => H+ + scopolamine + succinate + CO2 + H2O
- Rhea 12797: (6S)-6-hydroxyhyoscyamine + 2-oxoglutarate + O2 = scopolamine + succinate + CO2 + H2O + H(+)
- SABIO-RK 3497: O2 + 2-Oxoglutarate + (6S)-Hydroxyhyoscyamine = H2O + CO2 + Succinate + Scopolamine
- ModelSEED rxn02654 ((6S)-6-Hydroxyhyoscyamine,2-oxoglutarate oxidoreductase (epoxide-forming); (6S)-6-Hydroxyhyoscyamine,2-oxoglutarate oxidoreductase; (6S)-6-hydroxyhyoscyamine,2-oxoglutarate oxidoreductase (epoxide-forming); (6S)-6beta-hydroxyhyoscyamine,2-oxoglutarate oxidoreductase (epoxide-forming); (epoxide-forming); 6beta-hydroxyhyoscyamine epoxidase; R03737; hydroxyhyoscyamine dioxygenase): O2 + 2-Oxoglutarate + (6S)-Hydroxyhyoscyamine = H2O + CO2 + Succinate + Scopolamine
